Operon: gltX
Organism: Escherichia coli K-12 MG1655
Source: RegulonDB 14.5
Location: 2519257-2520672, reverse strand
Promoter sequences: the transcription start is the capital letter

Genes in order:
1. gltX (b2400): glutamate—tRNA ligase

Transcription units:
- gltX, from promoter gltXp3 (sigma70), start -58 from gltX, sequence gcgtaaggtagaaacccgaactacattgaggaatcaggcgggagtgatagaatatcgcccActtaatttttccaggatttg; repressed by Fis; ends at a mapped terminator. Weak evidence, PMID 9570400.
- gltX, from promoter gltXp2 (sigma70), start -104 from gltX, sequence tcgcaaaacagaccgtgttgcgcaatttgtcaacgaaaacaataatgcgtaaggtagaaaCccgaactacattgaggaatc; ends at a mapped terminator. Weak evidence, PMID 9570400.
- gltX, from promoter gltXp1 (sigma70), start -112 from gltX, sequence caagatgatcgcaaaacagaccgtgttgcgcaatttgtcaacgaaaacaataatgcgtaaGgtagaaacccgaactacatt; ends at a mapped terminator. Weak evidence, PMID 9570400.
